Reaction: Pantothenate + 2 Reduced acceptor <=> Pantothenol + 2 Acceptor + H2O
KEGG reaction R03927

[Equation]
Pantothenate + 2 Reduced acceptor <=> Pantothenol + 2 Acceptor + H2O

[Compounds]
- H2O (C00001, H2O)
- Acceptor (C00028)
- Reduced acceptor (C00030)
- Pantothenate (C00864, C9H17NO5)
- Pantothenol (C05944, C9H19NO4)

[Substrate-product pairs]
- Pantothenate / Pantothenol (RC00651)

[Pathways]
- Pantothenate and CoA biosynthesis (map00770)

[Comment]
- two-step reaction
- oxidoreduction
